Curated model of A. baumannii AB0057 (BioModels MODEL2406250011): Aminosugar metabolism
Organism: Acinetobacter baumannii AB0057
10 reactions and 13 genes.

1. N-acetylglucosamine 2-epimerase (ACGAM2E), EC 5.1.3.8
   N-acetyl-D-glucosamine <=> N-acetyl-D-mannosamine  (cytoplasm)
   Genes: g.1744.peg.236
   KEGG R01207; MetaNetX MNXR95247

2. UDP-N-acetyl-D-glucosamine 2-epimerase (Hydrolysis) (UAG2EMA), EC 3.2.1.183, 5.1.3.14, 5.1.3.7
   Water + UDP-N-acetyl-alpha-D-glucosamine(2-) <=> N-acetyl-D-mannosamine + proton + UDP  (cytoplasm)
   Genes: g.1744.peg.2341
   Rhea 30683, 30684; KEGG R00414; MetaNetX MNXR105025

3. N-acetylmannosamine 6-phosphate epimerase (AMANAPEr), EC 5.1.3.9
   N-acetyl-D-mannosamine 6-phosphate(2-) <=> N-acetyl-D-glucosamine 6-phosphate(2-)  (cytoplasm)
   Genes: g.1744.peg.2813
   Rhea 25257, 25258; KEGG R02087; MetaNetX MNXR95804

4. CDP glucose 4 6 dehydratase (CDPGHL), EC 4.2.1.45
   CDPglucose => CDP-4-dehydro-6-deoxy-D-glucose + Water  (cytoplasm)
   Genes: g.1744.peg.3761
   KEGG R02426; MetaNetX MNXR96556

5. Glutamine-fructose-6-phosphate transaminase (GF6PTA), EC 2.6.1.16
   D-Fructose 6-phosphate + L-glutamine => D-Glucosamine 6-phosphate + L-glutamate(1-)  (cytoplasm)
   Genes: 480119.5.peg.3699
   MetaNetX MNXR100107

6. UDP-N-acetylglucosamine diphosphorylase (UAGDP), EC 2.7.7.23
   N-Acetyl-D-glucosamine 1-phosphate + proton + UTP => Diphosphate + UDP-N-acetyl-alpha-D-glucosamine(2-)  (cytoplasm)
   Genes: 480119.5.peg.3698
   MetaNetX MNXR105033

7. UDP-N-acetylglucosamine 2-epimerase (UAG2E), EC 5.1.3.14
   UDP-N-acetyl-alpha-D-glucosamine(2-) <=> UDP-N-acetyl-D-mannosamine  (cytoplasm)
   Genes: g.1744.peg.2341
   Rhea 17213, 17214; KEGG R00420; MetaNetX MNXR141025

8. UDP N acetylglucosamine 4 epimerase (UAG4E), EC 5.1.3.7, 5.1.3.2
   UDP-N-acetyl-alpha-D-glucosamine(2-) <=> UDP-N-acetyl-D-galactosamine(2-)  (cytoplasm)
   Genes: g.1744.peg.904 or g.1744.peg.1080 or g.1744.peg.238 or g.1744.peg.914 or g.1744.peg.627
   KEGG R00418; MetaNetX MNXR105027

9. UDP-N-acetylglucosamine acyltransferase (UAGAAT), EC 2.3.1.129
   (R)-3-Hydroxytetradecanoyl-[acyl-carrier protein] + UDP-N-acetyl-alpha-D-glucosamine(2-) <=> acyl carrier protein + UDP-3-O-(3-hydroxytetradecanoyl)-N-acetylglucosamine  (cytoplasm)
   Genes: g.1744.peg.1941
   KEGG R04567; MetaNetX MNXR105028

10. UDP-N-acetylglucosamine 1-carboxyvinyltransferase (UAGCVT_r), EC 2.5.1.7
   Phosphoenolpyruvate + UDP-N-acetyl-alpha-D-glucosamine(2-) <=> hydrogenphosphate + UDP-N-acetyl-3-O-(1-carboxyvinyl)-D-glucosamine  (cytoplasm)
   Genes: g.1744.peg.3370
   Rhea 18681, 18682; KEGG R00660; MetaNetX MNXR105032

Genes: g.1744.peg.236, g.1744.peg.2813, g.1744.peg.3761, 480119.5.peg.3699, g.1744.peg.2341, g.1744.peg.904, g.1744.peg.1080, g.1744.peg.238, g.1744.peg.914, g.1744.peg.627, g.1744.peg.1941, g.1744.peg.3370, 480119.5.peg.3698